Candidate Homo sapiens genes, from OCR of the figure and alias matching: IL1B, RELA, RELB
Candidate Mus musculus genes, from OCR of the figure and alias matching: Il1b, Rela, Relb

Caption: Overview of the NF-κB activation pathways and the impact of S-glutathionylation. A) Schematic representation of activation of classical (top) and alternative (bottom) NF-κB activation pathways, and outcomes. The classical pathway is activated by diverse ligands, such as LPS, Tumor Necrosis Factor-alpha (TNFα), Interleukin 1-beta (IL-1β), among many others, which results in the activation of Inhibitory kappa B kinase beta (IKKβ) which in turn mediates degradation of IκBα, resulting in the nuclear translocation and activation of RelA/p50 NF-kB subunits. The alternative NF-κB pathway is activated by distinct subsets of ligands, such as B cell Activating Factor (BAFF), CD40 ligand (CD40L) etc. which result in NF-κB Inducing Kinase (NIK) dependent activation of I kappa B kinase alpha (IKKα) which phosphorylates p100, and resultant proteolytic processing to p52. RelB/p52 dimeric complexes then are translocated to the nucleus, to activate transcription of unique sets of genes. Note that this schematic is an oversimplification, as additional regulatory post-translational modifications, and chromatin remodeling events occur to enable transcriptional activation of genes. Cross talk between classical and alternative NF-κB pathways also occurs, and is not illustrated here. B) Impact of H2O2 of IKKβ and NF-κB signaling. Stimulation of cells with LPS or TNFα leads to activation of IKKβ, and downstream NF-κB signaling. In the presence of H2O2 (100–200 μM) or following overexpression of NOX1, IKKβ is inhibited via S-glutathionylation (-SSG) of Cys179. Overexpression of glutaredoxin-1 (Grx1) reverses S-glutathionylation of IKKβ (-SH), and permits NF-κB signaling in the presence of H2O2. This schematic is a summary of previously published data [].
Paper: Activation of the glutaredoxin-1 gene by Nuclear Factor kappa B enhances signaling. Scott W. Aesif, et al. Free Radic Biol Med. ;51(6):1249-1257. PMC3181077, F1
Pathway figure: NFKB activation pathways and the impact of S-glutathionylation
